# alpha-L-Arabinopyranose
KEGG compound C02604
Also called: alpha-L-Arabinose

[Properties]
* Formula: C5H10O5
* Exact mass: 150.0528
* Mol weight: 150.13

[Reactions]
* alpha-L-Arabinopyranose + NAD+ <=> L-Arabinono-1,4-lactone + NADH + H+ (R12971, EC 1.1.1.376)
* alpha-L-Arabinopyranose + NADP+ <=> L-Arabinono-1,4-lactone + NADPH + H+ (R12972, EC 1.1.1.376)

[Cross-references]
* PubChem: 5591
* ChEBI: 46987
* PDB-CCD: ARA[PDBj]
* NIKKAJI: J82.114D
